Organism: Homo sapiens
Location: Cell membrane; Single-pass type I membrane protein
General function: Involved in calcium ion binding
Specific function: Potential calcium-dependent cell-adhesion protein. May be involved in the establishment and maintenance of specific neuronal connections in the brain
Domains: Cadherin (PF00028), Cadherin_2 (PF08266)

## Associated metabolites
Calcium

## Gene Ontology
Component: cell part; membrane; plasma membrane
Function: ion binding; cation binding; metal ion binding; binding; calcium ion binding
Process: cellular process; cell adhesion; cell-cell adhesion; homophilic cell adhesion

## References
PMID 15372022, PMID 10380929

Protein: Protocadherin alpha-7 (gene PCDHA7, UniProt Q9UN72, HMDBP07884, locus 5q31); also called PCDH-alpha-7